cyclochlorotine biosynthetic gene cluster (FunBGCs FBGC00369)

Organism: Talaromyces islandicus WF-38-12
Core enzymes: NRPS

Genes, in cluster order
- cctM (PISL3812_02618; CRG85571.1): FAD-dependent monooxygenase CctM
- cctN (PISL3812_02619; CRG85572.1): nonribosomal peptide synthetase CctN
- cctO (PISL3812_02620; CRG85573.1): DUF3328 protein CctO
- cctP2 (PISL3812_02621; CRG85574.1): DUF3328 protein CctP2
- cctP1 (PISL3812_02621; CRG85574.1): phenylalanine ammonia-lyase CctP1
- cctQ (PISL3812_02622; CRG85575.1): major facilitator superfamily transporter CctQ
- cctR (PISL3812_02623; CRG85576.1): DUF3328 protein CctR
- cctS (PISL3812_02624; CRG85577.1): ABC transporter CctS
- cctT (PISL3812_02625; CRG85579.1): short-chain dehydrogenase/reductase CctT

References: PMID 26954535, PMID 33736433, doi:10.1111/1462-2920.13294